Causal activity model. Organism: Homo sapiens, Staphylococcus aureus subsp. aureus NCTC 8325.

1. serine-type endopeptidase inhibitor activity, enabled by eap [direct assay: PMID 25161283]
   input: ELANE [PMID 25161283]; CTSG [PMID 25161283]
   part of: symbiont-mediated evasion of host immune response [PMID 25161283]
   directly negatively regulates (-) step 3 (ELANE serine-type endopeptidase activity) [direct assay: PMID 25161283]; step 2 (CTSG serine-type endopeptidase activity) [direct assay: PMID 25161283]

2. serine-type endopeptidase activity, enabled by CTSG [direct assay: PMID 15100291]
   occurs in: extracellular region (part of neutrophil) [PMID 3390156]
   part of: neutrophil-mediated killing of symbiont cell [PMID 2116408]

3. serine-type endopeptidase activity, enabled by ELANE [direct assay: PMID 29306874]
   occurs in: extracellular region (part of neutrophil) [PMID 20421939]
   part of: neutrophil-mediated killing of symbiont cell [PMID 29306874]

Gene products: CTSG, ELANE, eap

Model: Staphylococcus aureus protein EaG is an inhibitor of neutrophil serine proteases ELANE and CTSG (Human).